CTP biosynthesis via de novo pathway in Janthinobacterium sp. (strain Marseille) (Minibacterium massiliensis)

Class: Pyrimidine metabolism

Sub-pathway: UDP from UMP (UMPK route)
Step 1 of 1: Uridylate kinase, gene pyrH (mma_2056), UniProt A6SZP9, EC 2.7.4.22
  UMP + ATP = UDP + ADP [RHEA:24400]
  Regulation: Inhibited by UTP.
  Location: Cytoplasm
  Evidence for the pathway: by sequence model

Sub-pathway: CTP from UDP
Step 2 of 2: CTP synthase, gene pyrG (mma_1269), UniProt A6SXG2, EC 6.3.4.2
  UTP + L-glutamine + ATP + H2O = CTP + L-glutamate + ADP + phosphate + 2 H(+) [RHEA:26426]
  L-glutamine + H2O = L-glutamate + NH4(+) [RHEA:15889]
  UTP + NH4(+) + ATP = CTP + ADP + phosphate + 2 H(+) [RHEA:16597]
  Regulation: Allosterically activated by GTP, when glutamine is the substrate; GTP has no effect on the reaction when ammonia is the substrate. The allosteric effector GTP functions by stabilizing the protein conformation that binds the tetrahedral intermediate(s) formed during glutamine hydrolysis. Inhibited by the product CTP, via allosteric rather than competitive inhibition.
  Evidence for the pathway: by sequence model
